aurone biosynthesis (MetaCyc pathway; reactions matched in BKMS-react)

1. 2 2',3,4,4',6'-Peptahydroxychalcone 4'-O-glucoside + Oxygen <=> 2 Aureusidin 6-O-glucoside + 2 H2O
   enzyme: aureusidin synthase (EC 1.21.3.6)
   note: natural substrates
   ids: KEGG R08010; MetaCyc RXN-3102; BRENDA BR48038
2. UDP-alpha-D-glucose + naringenin chalcone = UDP + 2',4,4',6'-tetrahydroxychalcone 4'-O-beta-D-glucoside
   enzyme: chalcone 4'-O-glucosyltransferase (EC 2.4.1.286)
   note: natural substrates
   ids: KEGG R08006; MetaCyc RXN-8453; BRENDA BR50182
3. UDP-alpha-D-glucose + 2',3,4,4',6'-pentahydroxychalcone = UDP + 2',3,4,4',6'-pentahydroxychalcone 4'-O-beta-D-glucoside
   enzyme: chalcone 4'-O-glucosyltransferase (EC 2.4.1.286)
   note: natural substrates
   ids: KEGG R08007; MetaCyc RXN-8455; BRENDA BR50183
4. UDP-alpha-D-glucose + butein = H+ + butein 4'-beta-D-glucoside + UDP
   enzyme:  (EC 2.4.1)
   note: natural substrates
   ids: MetaCyc RXN-8011
5. UDP-alpha-D-glucose + sulfuretin = H+ + sulfuretin 6-glucoside + UDP
   enzyme:  (EC 2.4.1)
   note: natural substrates
   ids: MetaCyc RXN-8012
6. butein 4'-beta-D-glucoside + dioxygen = aureusidin 6-O-glucoside + H2O
   enzyme: aureusidin synthase (EC 1.21.3.6)
   note: A copper-containing glycoprotein that plays a key role in the yellow coloration of flowers such as snapdragon. The enzyme is a homologue of plant polyphenol oxidase |CITS: [11073455]| and catalyses two separate chemical transformations, i.e. 3-hydroxylation and oxidative cyclization (2',α-dehydrogenation). The enzyme can accept both |FRAME: CPD-20012| (|FRAME: RXN-8454 "reaction 1"|) and |FRAME: CPD-3021| (|FRAME: RXN-3102 "reaction 2"|) as substrates. |FRAME: HYDROGEN-PEROXIDE "Hydrogen peroxide"| activates reaction 1 but inhibits reaction 2.; natural substrates
   ids: MetaCyc RXN-6242
7. butein 4'-beta-D-glucoside + dioxygen + reduced two electron carrier = sulfuretin 6-glucoside + H2O + oxidized electron carrier
   enzyme: aureusidin synthase (EC 1.21.3.6)
   note: natural substrates, generic
   ids: MetaCyc RXN-8008
8. 2',4,4',6'-tetrahydroxychalcone 4'-O-beta-D-glucoside + O2 = aureusidin 6-O-beta-D-glucoside + H2O
   enzyme: aureusidin synthase (EC 1.21.3.6)
   note: natural substrates
   ids: KEGG R08008; MetaCyc RXN-8454; BRENDA BR48037
9. 2',3,4,4',6'-pentahydroxychalcone 4'-O-beta-D-glucoside + O2 = bracteatin 6-O-beta-D-glucoside + H2O
   enzyme: aureusidin synthase (EC 1.21.3.6)
   note: natural substrates
   ids: KEGG R08009; MetaCyc RXN-8456; BRENDA BR50169
Gene names in square brackets are Swiss-Prot proteins with that EC number.